Albuterol
Ovis aries, Comparative Toxicogenomics Database, MeSH D000420

Effects on cell and tissue processes:
- Albuterol results in increased regulation of heart rate, in Heart (PMID 7867231)
- Metoprolol inhibits the reaction [Albuterol results in increased regulation of heart rate], in Heart (PMID 7867231)
- Propranolol inhibits the reaction [Albuterol results in increased regulation of heart rate], in Heart (PMID 7867231)
- Albuterol results in decreased vasoconstriction, in Cardiovascular System (PMID 7867231)
- Propranolol inhibits the reaction [Albuterol results in decreased vasoconstriction], in Cardiovascular System (PMID 7867231)
